Organism: Homo sapiens
Assembly: Heterododecamer

Components:
the complex ADAM23-LGI1 synaptic receptor complex (CPX-18972), 1 copy
the complex ADAM22-LGI1 synaptic receptor complex (CPX-21307), 1 copy

All protein subunits: ADAM22, ADAM23, LGI1
Disease: Epilepsy [MONDO:0005027]: A brain disorder characterized by episodes of abnormally increased neuronal discharge resulting in transient episodes of sensory or motor neurological dysfunction, or psychic dysfunction. These episodes may or may not be associated with loss of consciousness or convulsions.
PDB structures: 8Y6B, 8HQ1, 8HQ2, 5Y2Z, 5Y31, 8HPY
hu.MAP: huMAP3_10589.1, huMAP3_13389.1, huMAP3_04951.1
Evidence: biological system reconstruction evidence based on inference from background scientific knowledge used in manual assertion (ECO:0005547)
References: PMID 38700985, PMID 40455867, PMID 34967933

Complex: ADAM22-ADAM23-LGI1, trans-synaptic complex
Complex Portal accession: CPX-10799
Also called: MDC2-MDC3-EPT complex

Trans-synaptic complex, formed between soluble LGI1 and its receptors ADAM22 (CPX-21307) and ADAM23 (CPX-18972), which regulates excitatory synaptic transmission and neuronal excitability in the brain to maintain normal synaptic function and brain homeostasis. Complex mediates interactions with presynaptic Kv1 channels and postsynaptic AMPARs. ADAM23 negatively regulates Kv1.1 currents and limits LGI1 localisation at the axon initial segment (AIS), and it also contributes to neurite outgrowth. In contrast, ADAM22 is positively regulated by LGI1, enhancing Kv1.1 current and being enriched at the AIS. Through its interaction with ADAM22, LGI1 supports normal synaptic function and brain homeostasis. The LGI1-ADAM22 complex also links to AMPA receptors via DLG4 (P78352) to stabilise excitatory synapses and regulate neuronal excitability. Dysfunction of the complex is linked to epilepsy in infancy and childhood. Disruption of LGI1, either through loss-of-function mutations or autoantibodies, impairs both Kv1 channel and AMPAR function, leading to epilepsies associated with a variety of pathophysiological mechanisms.

Properties: ADAM22 and ADAM23 are structurally similar and contain ectodomains composed of several regions, including a metalloprotease-like domain that despite lacking enzymatic activity directly interacts with a hydrophobic pocket in the C-terminal epitempin (EPTP) domain of LGI1 (a seven-bladed beta-propeller) in the extracellular space. This interaction is essential for synaptic organisation and signalling, promoting the formation of trans-synaptic complexes that regulate neuronal excitability and maintain synaptic stability. In addition, the N-terminal leucine-rich repeat (LRR) and EPTP domains of LGI1 mediate intermolecular LGI1-LGI1 interactions.

Gene Ontology: trans-synaptic protein complex (GO:0098820); positive regulation of synaptic transmission (GO:0050806); scaffold protein binding (GO:0097110)